MNXR154110: 6-methyl-trans-oct-2-enoyl-ACP NAD oxidoreductase A-specific

Reaction: 6-methyl-octanoyl-ACP (MNXM1092004) + NADP(+) (MNXM5) = 6-methyl-trans-oct-2-enoyl-ACP (MNXM1092006) + NADPH (MNXM738702)
Not balanced or not checked.
Compounds:
- 6-methyl-octanoyl-ACP (MNXM1092004; biggM:6moACP)
- NADP(+) (MNXM5; chebi:58349), C21H25N7O17P3, charge -3, SMILES NC(=O)C1=CC=C[N+]([C@@H]2O[C@H](COP(=O)([O-])OP(=O)([O-])OC[C@H]3O[C@@H](N4C=NC5=C4N=CN=C5N)[C@H](OP(=O)([O-])[O-])[C@@H]3O)[C@@H](O)[C@H]2O)=C1
- 6-methyl-trans-oct-2-enoyl-ACP (MNXM1092006; biggM:6mto2eACP)
- NADPH (MNXM738702; chebi:57783), C21H26N7O17P3, charge -4, SMILES NC(=O)C1=CN([C@@H]2O[C@H](COP(=O)([O-])OP(=O)([O-])OC[C@H]3O[C@@H](N4C=NC5=C4N=CN=C5N)[C@H](OP(=O)([O-])[O-])[C@@H]3O)[C@@H](O)[C@H]2O)C=CC1

The same reaction in each source database:
- BiGG 6MTR2EO (6-methyl-trans-oct-2-enoyl-ACP NAD oxidoreductase A-specific): Nicotinamide adenine dinucleotide phosphate + 6-methyl-octanoyl-ACP = H+ + Nicotinamide adenine dinucleotide phosphate - reduced + 6-methyl-trans-oct-2-enoyl-ACP
